Pathway figure: Hypothetical metabolic pathway responsible for the enrichment of volatiles is involved in M
Paper: Evaluating of effects for the sequence fermentation with M. pulcherrima and I. terricola on mulberry wine fermentation: Physicochemical, flavonoids, and volatiles profiles. Haotian Xu, et al. Food Chem X. 2024 Dec 30;24(NA). PMC11838122, F6

Caption: The hypothetical metabolic pathway responsible for the enrichment of volatiles is involved in M. For the whole, the compounds frame in red represents up-regrated relative content, the compounds frame in tawny represents the down-regrated relative content, while the substances without frames are the intermediate metabolites in the metabolic pathway. Red frames represent metabolic pathways uniquely involved in M; The green frames represent metabolic pathways where M and S overlap; the yellow frames represent intermediate metabolic pathways important in M. (For interpretation of the references to colour in this figure legend, the reader is referred to the web version of this article.)
